Compound: Xanthomicrol
KEGG compound C14476
Also called: 4',5-Dihydroxy-6,7,8-trimethoxyflavone

Properties
  Formula: C18H16O7
  Exact mass: 344.0896
  Mol weight: 344.31

Classification
  Lipids > PK  Polyketides > PK12 Flavonoids > PK1211 Flavones and Flavonols

Cross-references
  CAS: 16545-23-6
  PubChem: 17395476
  LIPIDMAPS: LMPK12111447
  KNApSAcK: C00003879
  NIKKAJI: J14.449E
